Transfer of propionyl-CoA:succinate CoA: reactions of human microbiome metabolites

Source: MiMeDB, the Microbial Metabolites Database

Reactions (main precursor => main product):
Succinic acid => Propionic acid; enzyme: Propionyl-CoA:succinate CoA transferase; found in 1 microbe, among them Escherichia coli; source PathBank